# DLD deficiency
KEGG variant 1738v1, Homo sapiens
Type: Loss of function
Gene: DLD  dihydrolipoyl dehydrogenase, mitochondrial isoform 1 precursor

## Variations
mutations; OmimVar: 238331

## Networks
Valine, leucine and isoleucine degradation (nt06024)
Citrate cycle and pyruvate metabolism (nt06031)
Lipoic acid metabolism (nt06032)

## Diseases
Dihydrolipoamide dehydrogenase deficiency (H02000)

## References
Liu TC et al. Identification of two missense mutations in a dihydrolipoamide dehydrogenase-deficient patient. Proc Natl Acad Sci U S A 90:5186-90 (1993) PMID:8506365
